superpathway of pyrimidine deoxyribonucleoside salvage

Organisms with evidence: Saccharomyces cerevisiae, Escherichia coli str. K-12 substr. MG1655, Arabidopsis thaliana, Homo sapiens, Bacillus subtilis subsp. subtilis str. 168, Bacillus anthracis, Drosophila melanogaster, Lathyrus oleraceus, Mycobacterium tuberculosis H37Rv, Glycine max, Methanocaldococcus jannaschii, Halobacterium salinarum, Mycoplasmoides pneumoniae M129
Source: MetaCyc

Steps:
1. H+ + H2O + 2'-deoxycytidine => 2'-deoxyuridine + ammonium (EC 3.5.4.5; CYTIDEAM-RXN)
   enzyme: 2'-deoxycytidine deaminase [Saccharomyces cerevisiae], encoded by CDD1 (YLR245C)
   enzyme: deoxycytidine deaminase [Escherichia coli], encoded by cdd (b2143); cofactors: Zn2+; inhibited by 5-(chloromercuri)cytidine; located in cytosol
   enzyme: deoxycytidine deaminase [Arabidopsis thaliana], encoded by CDA1 (At2g19570); cofactors: Zn2+; inhibited by uridine (competitive), ammonium (competitive), o-phenanthroline
   enzyme: 2'-deoxycytidine deaminase [Homo sapiens], encoded by CDA (P32320)
   enzyme: 2'-deoxycytidine deaminase [Bacillus subtilis], encoded by cdd (BSU25300); cofactors: Zn2+
2. 2'-deoxyuridine + ATP => H+ + dUMP + ADP (EC 2.7.1.145, 2.7.1.21; DURIDKI-RXN)
   enzyme: 2'-deoxyuridine kinase [Arabidopsis thaliana], encoded by TK1b (At5g23070), DNK (Q501D4)
   enzyme: 2'-deoxyuridinee kinase [Arabidopsis thaliana], encoded by TK1a (At3g07800)
   enzyme: 2'-deoxyuridine kinase [Bacillus anthracis], encoded by tdk (BA_5573)
   enzyme: 2'-deoxyuridine kinase [Drosophila melanogaster], encoded by dnk (CG5452)
   enzyme: deoxyuridine kinase [Escherichia coli], encoded by tdk (b1238); located in cytosol
   enzyme: 2''-deoxyuridine kinase [Homo sapiens], encoded by TK1 (P04183); located in cytoplasm
   enzyme: 2'-deoxyuridine kinase [Homo sapiens], encoded by TK2 (O00142); located in mitochondrion
3. a 5,10-methylenetetrahydrofolate + dUMP => dTMP + a 7,8-dihydrofolate (EC 2.1.1.45; THYMIDYLATESYN-RXN)
   enzyme: thymidylate synthase [Escherichia coli], encoded by thyA (b2827); cofactors: Mg2+; activated by 2-mercaptoethanol; inhibited by a 5,10-methylenetetrahydrofolate (competitive); located in cytosol
   enzyme: 5,10-methylenetetrahydrofolate:dUMP C-methyltransferase [Pisum sativum], encoded by dhfrts1 (Q8L6F0)
   enzyme: dTMP synthase [Mycobacterium tuberculosis], encoded by thyA (Rv2764c); inhibited by 1843U89, F-dUMP
   enzyme: thymidylate synthase [Glycine max], encoded by DHFR-TS (P51820)
   enzyme: thymidylate synthase [Methanocaldococcus jannaschii], encoded by MJ0757
   enzyme: thymidylate synthase [Homo sapiens], encoded by TYMS (OK/SW-cl.29)
4. thymidine + ATP => H+ + dTMP + ADP (EC 2.7.1.145, 2.7.1.21; THYKI-RXN)
   enzyme: thymidine kinase [Escherichia coli], encoded by tdk (b1238); cofactors: Mg2+; activated by 5-bromo-dCTP (allosteric), hydroxymethyl-dCTP (allosteric), hydroxymethyl-dCDP (allosteric), dCDP (allosteric), dADP (allosteric), GDP (allosteric), dATP (allosteric), dCTP (allosteric), dGDP (allosteric), 5-iodo-dCTP (allosteric), dGTP (allosteric), ATP (allosteric), GTP (allosteric); inhibited by dTTP (competitive); located in cytosol
   enzyme: thymidine kinase [Homo sapiens], encoded by TK2 (O00142); located in mitochondrion
   enzyme: thymidine kinase [Homo sapiens], encoded by TK1 (P04183); located in cytoplasm
   enzyme: thymidine kinase [Drosophila melanogaster], encoded by dnk (CG5452)
   enzyme: thymidine kinase [Arabidopsis thaliana], encoded by TK1b (At5g23070), TK1a (At3g07800)
   enzyme: thymidine kinase [Bacillus anthracis], encoded by tdk (BA_5573)
5. ATP + dTMP => ADP + dTDP (EC 2.7.4.12, 2.7.4.13, 2.7.4.9; DTMPKI-RXN)
   enzyme: dTMP kinase [Escherichia coli], encoded by tmk (b1098); cofactors: Mg2+; inhibited by ammonium, 5-iodo-2'-dUMP (competitive), dCTP, ATP, dTTP, K+, dUMP (competitive), Na+; located in cytosol
   enzyme: thymidylate kinase [Homo sapiens], encoded by DTYMK (P23919)
   enzyme: thymidylate kinase [Saccharomyces cerevisiae], encoded by CDC8 (YJR057W)
   enzyme: thymidylate kinase [Arabidopsis thaliana], encoded by TMPK (At5g59440); located in cytosol, mitochondrial lumen
   enzyme: dTMP kinase [Mycobacterium tuberculosis], encoded by tmk (Rv3247c); cofactors: Mg2+; inhibited by 3'-azido-3'-deoxythymidine 5'-phosphate (competitive)
   follows step 3
6. ATP + dTDP => ADP + dTTP (EC 2.7.4.6; DTDPKIN-RXN)
   enzyme: dTDP kinase [Escherichia coli], encoded by adk (b0474), ndk (b2518); located in cytosol
   enzyme: dTDP kinase [Homo sapiens], encoded by NME1 (P15531) + NME2 (P22392)
   enzyme: dTDP kinase [Halobacterium salinarum], encoded by ndk (VNG_1160G); cofactors: Mg2+
   enzyme: dTDP kinase [Arabidopsis thaliana], encoded by NDPK1 (At4g09320)
   enzyme: dTDP kinase [Saccharomyces cerevisiae], encoded by YNK1 (YKL067W)
7. 2'-deoxycytidine + a nucleoside triphosphate => dCMP + a nucleoside diphosphate + H+ (EC 2.7.1.74; DEOXYCYTIDINE-KINASE-RXN)
   enzyme: 2'-deoxycytidine kinase [Arabidopsis thaliana], encoded by DNK (Q501D4)
   enzyme: 2'-deoxycytidine kinase [Bacillus subtilis], encoded by dck (BSU00140); cofactors: Mg2+
   enzyme: 2'-deoxycytidine kinase [Homo sapiens], encoded by DCK (P27707); located in nucleus
8. ATP + dCMP => ADP + dCDP (EC 2.7.4.25, 2.7.4.14, 2.7.4.13; RXN-7913)
   enzyme: dCMP kinase [Mycoplasma pneumoniae], encoded by cmk (MPN_476)
   enzyme: dCMP kinase [Homo sapiens], encoded by CMPK1 (P30085)
   enzyme: dCMP kinase [Arabidopsis thaliana], encoded by PYR6 (At5g26667)
   enzyme: dCMP kinase [Escherichia coli], encoded by cmk (b0910); located in cytosol
9. ATP + dCDP => ADP + dCTP (EC 2.7.4.6; DCDPKIN-RXN)
   enzyme: dCDP kinase [Escherichia coli], encoded by adk (b0474), ndk (b2518); located in cytosol
   enzyme: dCDP kinase [Saccharomyces cerevisiae], encoded by YNK1 (YKL067W)
   enzyme: dCDP kinase [Homo sapiens], encoded by NME1 (P15531) + NME2 (P22392)
   enzyme: dCDP kinase [Arabidopsis thaliana], encoded by NDPK1 (At4g09320)

Genes (31): CDD1, cdd, CDA1, CDA, TK1b, TK1a, tdk, dnk, DNK, TK1, TK2, thyA, dhfrts1, DHFR-TS, MJ0757, TYMS, tmk, DTYMK, CDC8, TMPK, adk, NME1, NME2, ndk, NDPK1, YNK1, dck, DCK, cmk, CMPK1, PYR6

Identifier: PWY-7200
Pathway class: Pyrimidine Nucleotide Salvage
Sub-pathways: pyrimidine deoxyribonucleosides salvage; pyrimidine deoxyribonucleotide phosphorylation
Expected taxonomic range: Eukaryota; Bacteria; Archaea
